A drug group

Class:
* Antibacterial
* DG01580  Glycopeptide antibiotic

This drug group is Vancomycin.
KEGG drug group DG00086

Members:
* D00212  Vancomycin (USP)
* D00926  Vancomycin hydrochloride (JP18/USP)  <JP/US>

Comment:
* ATC code: A07AA09 J01XA01 S01AA28
